A drug

[Properties]
* Formula: C19H23NO3. HCl
* Exact mass: 349.1445
* Mol weight: 349.85

[Efficacy]
* Vasodilator (coronary)

Name of this drug: Oxyfedrine hydrochloride (JAN)
KEGG drug D01233
Also called: Ildamen (TN)

[Classification]
* Anatomical Therapeutic Chemical (ATC) classification > C CARDIOVASCULAR SYSTEM > C01 CARDIAC THERAPY > C01D VASODILATORS USED IN CARDIAC DISEASES > C01DX Other vasodilators used in cardiac diseases > C01DX03 Oxyfedrine

[Comment]
* ATC code: C01DX03
* Chemical structure group: DG00233

[Cross-references]
* CAS: 16777-42-7
* PubChem: 7848296
* ChEBI: 31950
* LigandBox: D01233
* J-GLOBAL: J369.107A
